A compound

[Properties]
  Formula: C15H20O5
  Exact mass: 280.1311
  Mol weight: 280.32

[Classification]
  Phytochemical compounds > Terpenoids > Sesquiterpenoids (C15) > Pseudoguaianolide

The compound described above: Hymenoflorin
KEGG compound C09480

[Cross-references]
  CAS: 51292-63-8
  PubChem: 11671
  KNApSAcK: C00003302
  NIKKAJI: J448.155K
